Level of organisation: Molecular
Cell type: neuron
Component: process histamine receptor activity (GO:0004969), object histamine H2 receptor (PR:000001423), action decreased
Downstream events: Decrease, histaminergic neuron excitation

Name: Antagonism, Histamine Receptor (H2)
Key event 638, AOP-Wiki

Part of:
- Histamine (H2) receptor antagonism leading to reduced survival (AOP 99, as molecular initiating event)